# SutR regulon

Organism: Corynebacterium efficiens YS-314
Source: RegPrecise 3
Regulator type: Transcription factor
Regulation mode: repressor
Size: 2 genes in 1 operons
Method: comparative genomics reconstruction; positions are relative to the first gene's start codon

Regulated operons:
- sutR-sufP. Site: ATGATGGATTCATCAT at -40 (score 6.6). Genes: sutR (CE0945): Predicted sulfate transport transcriptional regulator SutR, ArsR family; sufP (CE0944): Predicted sulfate permease.

Biological process: Sulfur metabolism
Effector: Sulfate
Regulator family: ArsR
Regulator locus tag: CE0945
Regulog: SutR - Corynebacteriaceae
